A biosynthetic gene cluster
Organism: Brevundimonas diminuta   (NCBI taxon 293)
Biosynthetic class: ribosomal, RiPP (RiPP type Lasso peptide; peptidases breB; precursor peptide breA, core MMNTFKLRLVSFGSAKALTRDGMGEEFIEGLVRDSLYPPAG; other crosslink between residues 1 and 9 (isopeptide bond with threaded tail))
Locus: EGF94505.1, positions 713514-716203. Evidence linking the locus to the compound: Heterologous expression [doi:10.1007/s10295-018-2077-6]
Annotation: completeness unknown, quality high, entry retired (validation failed).

Annotated genes
- breA (EGF94505.1): hypothetical protien
- breB (EGF94506.1): microcin J25-processing protein mcjB
- breC (EGF94507.1): asparagine synthase family protein

References: doi:10.1007/s10295-018-2077-6

This cluster makes brevunsin (MIBiG BGC0003068).

Compounds
- brevunsin: class Macrocyclic; moieties threaded [1]rotaxane; SMILES CC[C@@H]([C@@H](C(N[C@H](C(NCC(N[C@H](C(N[C@@H](C(C)C)C(N[C@H](C(N[C@H](C(N[C@H](C(N[C@H](C(N[C@H](C(N1CCC[C@H]1C(N2CCC[C@H]2C(N[C@H](C(NCC(O)=O)=O)C)=O)=O)=O)Cc3ccc(O)cc3)=O)CC(C)C)=O)CO)=O)CC(O)=O)=O)CCCNC(N)=N)=O)=O)CC(C)C)=O)=O)CC4)=O)NC([C@@H](NC([C@@H](NC([C@@H](NC(CNC([C@@H](NC(CNC([C@H](CC(O)=O)NC4=O)=O)=O)CCSC)=O)=O)CCC(O)=O)=O)CCC(O)=O)=O)Cc5ccccc5)=O)C; structure evidence: NMR [doi:10.1007/s10295-018-2077-6]